Pathway: NAD(+) biosynthesis
Organism: Desulfatibacillum aliphaticivorans

Class: Cofactor biosynthesis

Sub-pathway: deamido-NAD(+) from nicotinate D-ribonucleotide
Step 1 of 1: Probable nicotinate-nucleotide adenylyltransferase, gene nadD (Dalk_4127), UniProt B8FMU1, EC 2.7.7.18
  nicotinate beta-D-ribonucleotide + ATP + H(+) = deamido-NAD(+) + diphosphate [RHEA:22860]
  Evidence for the pathway: by sequence model
